Kinetic measurements of one enzymatic reaction
Homo sapiens: enzyme, SLC6A13 (Q9NSD5). Source: Cloning and characterization of a functional human gamma-aminobutyric acid (GABA) transporter, human GAT-2 (PMID 17502375).
  forward direction; rate law Michaelis-Menten; recombinant; pH 7.4, 22 °C; concentration(Cl-) 0.106 M, Km(beta-Alanine) 2.02e-05 ± 3e-07 M, concentration(beta-Alanine) 0 to 0.001 M, concentration(Na+) 0.1 M
  forward direction; recombinant; pH 7.4, 37 °C; Km(beta-Alanine) 3.93e-05 M

Reaction: Na+ + Cl- + beta-Alanine <-> Na+ + Cl- + beta-Alanine (SABIO-RK)